iECs_1301: genome-scale metabolic model of Escherichia coli O157:H7 str. Sakai
A model in the BiGG Models knowledgebase.

The model has 2720 reactions, 1923 metabolites and 1300 genes. Metabolites by compartment: cytosol 1066, periplasm 472, extracellular space 385.

Subsystems (reactions, genes):
- Extracellular exchange: 384, 0
- Transport, Inner Membrane: 324, 239
- Transport, Outer Membrane Porin: 271, 7
- Glycerophospholipid Metabolism: 246, 24
- Cofactor and Prosthetic Group Biosynthesis: 228, 180
- Alternate Carbon Metabolism: 174, 148
- Nucleotide Salvage Pathway: 140, 77
- Cell Envelope Biosynthesis: 132, 49
- Inorganic Ion Transport and Metabolism: 125, 73
- Lipopolysaccharide Biosynthesis / Recycling: 56, 43
- Membrane Lipid Metabolism: 52, 14
- Oxidative Phosphorylation: 51, 90
- Transport, Outer Membrane: 46, 24
- Arginine and Proline Metabolism: 41, 40
- Murein Recycling: 38, 29
- Unassigned: 27, 34
- Purine and Pyrimidine Biosynthesis: 26, 22
- Tyrosine, Tryptophan, and Phenylalanine Metabolism: 23, 24
- tRNA Charging: 22, 23
- Glycolysis/Gluconeogenesis: 22, 32
- Threonine and Lysine Metabolism: 19, 19
- Transport Outer Membrane Porin: 19, 5
- Valine, Leucine, and Isoleucine Metabolism: 16, 15
- Murein Biosynthesis: 15, 10
- Transport: 15, 14
- Citric Acid Cycle: 14, 21
- Cysteine Metabolism: 14, 25
- Methionine Metabolism: 14, 13
- Glycine and Serine Metabolism: 14, 14
- Pentose Phosphate Pathway: 12, 12
- Pyruvate Metabolism: 11, 38
- Transport; Inner Membrane: 11, 0
- Alanine and Aspartate Metabolism: 10, 13
- Nitrogen Metabolism: 10, 15
- Histidine Metabolism: 10, 9
- Reactions with no subsystem: 10, 9
- Methylglyoxal Metabolism: 9, 8
- Folate Metabolism: 9, 10
- Anaplerotic Reactions: 8, 9
- Intracellular demand: 7, 0
- Exchange: 7, 5
- Glutamate Metabolism: 5, 8
- Transport Inner Membrane: 5, 2
- Biomass and maintenance functions: 4, 2
- Glyoxylate Metabolism: 4, 4
- Alternate Carbon source: 4, 6
- Lysine Metabolism: 3, 3
- penicillin breakdown: 2, 4
- Lipopolysaccharide Biosynthesis Recycling: 2, 6
- Transport Outer Membrane: 1, 5
- Histidine metabolism: 1, 0
- Aromatic Acid Breakdown: 1, 4
- Translation: 1, 1
- Glutamate metabolism: 1, 2
- Urea Cycle: 1, 3
- Tryptophan metabolism: 1, 1
- Benzoate degradation: 1, 1
- purine metabolism: 1, 1

Biomass reaction E. coli biomass objective function (iJO1366) - WT - with 53.95 GAM estimate: 0.000223 10-Formyltetrahydrofolate [cytosol] + 0.000223 2-Demethylmenaquinol 8 [cytosol] + 2.5e-05 [2Fe-2S] iron-sulfur cluster [cytosol] + 0.000248 [4Fe-4S] iron-sulfur cluster [cytosol] + 0.000223 5-Methyltetrahydrofolate [cytosol] + 0.000279 Acetyl-CoA [cytosol] + 0.000223 Adenosylcobalamin [cytosol] + 0.499149 L-Alanine [cytosol] + 0.000223 S-Adenosyl-L-methionine [cytosol] + 0.28742 L-Arginine [cytosol] + 0.234232 L-Asparagine [cytosol] + 0.234232 L-Aspartate [cytosol] + 54.12 ATP [cytosol] + 0.000116 Bis-molybdopterin guanine dinucleotide [cytosol] + 2e-06 Biotin [cytosol] + 0.004952 Calcium [cytosol] + 0.000223 Chorismate [cytosol] + 0.004952 Chloride [cytosol] + 0.002944 Cardiolipin (tetrahexadecanoyl, n-C16:0) [periplasm] + 0.00229 Cardiolipin (tetrahexadec-9-enoyl, n-C16:1) [periplasm] + 0.00118 Cardiolipin (tetraoctadec-11-enoyl, n-C18:1) [periplasm] + 0.000168 Coenzyme A [cytosol] + 2.4e-05 Co2+ [cytosol] + 0.008151 Core oligosaccharide lipid A [extracellular space] + 0.129799 CTP [cytosol] + 0.000674 Copper [cytosol] + 0.088988 L-Cysteine [cytosol] + 0.024805 DATP [cytosol] + 0.025612 DCTP [cytosol] + 0.025612 DGTP [cytosol] + 0.024805 DTTP [cytosol] + 0.000223 Enterochelin [cytosol] + 0.000223 Flavin adenine dinucleotide oxidized [cytosol] + 0.006388 Fe2+ [cytosol] + 0.007428 Iron (Fe3+) [cytosol] + 0.255712 L-Glutamine [cytosol] + 0.255712 L-Glutamate [cytosol] + 0.595297 Glycine [cytosol] + 0.154187 Glycogen [cytosol] + 0.000223 Reduced glutathione [cytosol] + 0.209121 GTP [cytosol] + 48.7529 H2O [cytosol] + 0.000223 Heme O [cytosol] + 0.092056 L-Histidine [cytosol] + 0.282306 L-Isoleucine [cytosol] + 0.18569 Potassium [cytosol] + 0.437778 L-Leucine [cytosol] + 3e-06 Lipoate (protein bound) [cytosol] + 0.333448 L-Lysine [cytosol] + 3.1e-05 Malonyl CoA [cytosol] + 0.149336 L-Methionine [cytosol] + 0.008253 Magnesium [cytosol] + 0.000223 5,10-Methylenetetrahydrofolate [cytosol] + 0.000658 Manganese [cytosol] + 7e-06 Molybdate [cytosol] + 7e-06 Molybdopterin cytosine dinucleotide [cytosol] + 7e-06 Molybdopterin guanine dinucleotide [cytosol] + 0.000223 Menaquinol 8 [cytosol] + 0.001345 Two linked disacharide tripeptide murein units (uncrosslinked, middle of chain) [periplasm] + 0.000605 Two disacharide linked murein units, tripeptide crosslinked tetrapeptide (A2pm->D-ala) (middle of chain) [periplasm] + 0.005381 Two linked disacharide tetrapeptide murein units (uncrosslinked, middle of chain) [periplasm] + 0.005448 Two disacharide linked murein units, tetrapeptide corsslinked tetrapeptide (A2pm->D-ala) (middle of chain) [periplasm] + 0.000673 Three disacharide linked murein units (tetrapeptide crosslinked tetrapeptide (A2pm->D-ala) & tetrapeptide corsslinked tetrapeptide (A2pm->D-ala)) (middle of chain) [periplasm] + 0.001787 Nicotinamide adenine dinucleotide [cytosol] + 4.5e-05 Nicotinamide adenine dinucleotide - reduced [cytosol] + 0.000112 Nicotinamide adenine dinucleotide phosphate [cytosol] + 0.000335 Nicotinamide adenine dinucleotide phosphate - reduced [cytosol] + 0.012379 Ammonium [cytosol] + 0.000307 Nickel [cytosol] + 0.012366 Phosphatidylethanolamine (dihexadecanoyl, n-C16:0) [cytosol] + 0.031798 Phosphatidylethanolamine (dihexadecanoyl, n-C16:0) [periplasm] + 0.009618 Phosphatidylethanolamine (dihexadec-9enoyl, n-C16:1) [cytosol] + 0.024732 Phosphatidylethanolamine (dihexadec-9enoyl, n-C16:1) [periplasm] + 0.004957 Phosphatidylethanolamine (dioctadec-11-enoyl, n-C18:1) [cytosol] + 0.012747 Phosphatidylethanolamine (dioctadec-11-enoyl, n-C18:1) [periplasm] + 0.005707 Phosphatidylglycerol (dihexadecanoyl, n-C16:0) [cytosol] + 0.004892 Phosphatidylglycerol (dihexadecanoyl, n-C16:0) [periplasm] + 0.004439 Phosphatidylglycerol (dihexadec-9-enoyl, n-C16:1) [cytosol] + 0.003805 Phosphatidylglycerol (dihexadec-9-enoyl, n-C16:1) [periplasm] + 0.002288 Phosphatidylglycerol (dioctadec-11-enoyl, n-C18:1) [cytosol] + 0.001961 Phosphatidylglycerol (dioctadec-11-enoyl, n-C18:1) [periplasm] + 0.180021 L-Phenylalanine [cytosol] + 0.000223 Protoheme [cytosol] + 0.214798 L-Proline [cytosol] + 0.03327 Putrescine [cytosol] + 0.000223 Pyridoxal 5'-phosphate [cytosol] + 0.000223 Ubiquinol-8 [cytosol] + 0.000223 Riboflavin [cytosol] + 0.209684 L-Serine [cytosol] + 0.000223 Siroheme [cytosol] + 0.004126 Sulfate [cytosol] + 0.006744 Spermidine [cytosol] + 9.8e-05 Succinyl-CoA [cytosol] + 0.000223 5,6,7,8-Tetrahydrofolate [cytosol] + 0.000223 Thiamine diphosphate [cytosol] + 0.246506 L-Threonine [cytosol] + 0.055234 L-Tryptophan [cytosol] + 0.133993 L-Tyrosine [cytosol] + 5.5e-05 Undecaprenyl diphosphate [cytosol] + 0.140101 UTP [cytosol] + 0.411184 L-Valine [cytosol] + 0.000324 Zinc [cytosol] => 53.95 ADP [cytosol] + 53.95 H+ [cytosol] + 53.9459 Phosphate [cytosol] + 0.749831 Diphosphate [cytosol]

Biomass reaction E. coli biomass objective function (iJO1366) - core - with 53.95 GAM estimate: 0.000223 10-Formyltetrahydrofolate [cytosol] + 2.6e-05 [2Fe-2S] iron-sulfur cluster [cytosol] + 0.000223 2-Octaprenyl-6-hydroxyphenol [cytosol] + 0.00026 [4Fe-4S] iron-sulfur cluster [cytosol] + 0.513689 L-Alanine [cytosol] + 0.000223 S-Adenosyl-L-methionine [cytosol] + 0.295792 L-Arginine [cytosol] + 0.241055 L-Asparagine [cytosol] + 0.241055 L-Aspartate [cytosol] + 54.1248 ATP [cytosol] + 0.000122 Bis-molybdopterin guanine dinucleotide [cytosol] + 2e-06 Biotin [cytosol] + 0.005205 Calcium [cytosol] + 0.005205 Chloride [cytosol] + 0.000576 Coenzyme A [cytosol] + 2.5e-05 Co2+ [cytosol] + 0.133508 CTP [cytosol] + 0.000709 Copper [cytosol] + 0.09158 L-Cysteine [cytosol] + 0.026166 DATP [cytosol] + 0.027017 DCTP [cytosol] + 0.027017 DGTP [cytosol] + 0.026166 DTTP [cytosol] + 0.000223 Flavin adenine dinucleotide oxidized [cytosol] + 0.006715 Fe2+ [cytosol] + 0.007808 Iron (Fe3+) [cytosol] + 0.26316 L-Glutamine [cytosol] + 0.26316 L-Glutamate [cytosol] + 0.612638 Glycine [cytosol] + 0.215096 GTP [cytosol] + 48.6015 H2O [cytosol] + 0.094738 L-Histidine [cytosol] + 0.290529 L-Isoleucine [cytosol] + 0.195193 Potassium [cytosol] + 0.019456 KDO(2)-lipid IV(A) [extracellular space] + 0.450531 L-Leucine [cytosol] + 0.343161 L-Lysine [cytosol] + 0.153686 L-Methionine [cytosol] + 0.008675 Magnesium [cytosol] + 0.000223 5,10-Methylenetetrahydrofolate [cytosol] + 0.000691 Manganese [cytosol] + 7e-06 Molybdate [cytosol] + 0.013894 Two disacharide linked murein units, pentapeptide crosslinked tetrapeptide (A2pm->D-ala) (middle of chain) [periplasm] + 0.001831 Nicotinamide adenine dinucleotide [cytosol] + 0.000447 Nicotinamide adenine dinucleotide phosphate [cytosol] + 0.013013 Ammonium [cytosol] + 0.000323 Nickel [cytosol] + 0.017868 Phosphatidylethanolamine (dihexadecanoyl, n-C16:0) [cytosol] + 0.045946 Phosphatidylethanolamine (dihexadecanoyl, n-C16:0) [periplasm] + 0.054154 Phosphatidylethanolamine (dihexadec-9enoyl, n-C16:1) [cytosol] + 0.02106 Phosphatidylethanolamine (dihexadec-9enoyl, n-C16:1) [periplasm] + 0.185265 L-Phenylalanine [cytosol] + 0.000223 Protoheme [cytosol] + 0.221055 L-Proline [cytosol] + 0.000223 Pyridoxal 5'-phosphate [cytosol] + 0.000223 Riboflavin [cytosol] + 0.215792 L-Serine [cytosol] + 0.000223 Siroheme [cytosol] + 0.004338 Sulfate [cytosol] + 0.000223 5,6,7,8-Tetrahydrofolate [cytosol] + 0.000223 Thiamine diphosphate [cytosol] + 0.253687 L-Threonine [cytosol] + 0.056843 L-Tryptophan [cytosol] + 0.137896 L-Tyrosine [cytosol] + 5.5e-05 Undecaprenyl diphosphate [cytosol] + 0.144104 UTP [cytosol] + 0.423162 L-Valine [cytosol] + 0.000341 Zinc [cytosol] => 53.95 ADP [cytosol] + 53.95 H+ [cytosol] + 53.9457 Phosphate [cytosol] + 0.773903 Diphosphate [cytosol]